GSTA4 (Homo sapiens): relations recorded in Comparative Toxicogenomics Database
Pathway Commons computed the links between genes from records about chemicals. Many just mean that two genes share a chemical or a treatment in the cited papers.

GSTA4 catalyses a step that follows the step catalysed by ABCC1 [PMID 12485947, 12504668, 14727915, 15498506, 15561710, 15845416 and 1 more]; ABCG2 [PMID 14727915, 20332504]; AKR7A2 [PMID 14727915, 22001351]; ATP7B [PMID 14727915, 24368744]; BMI1 [PMID 14727915, 21445297]; CXCL8 [PMID 14727915, 28238931]; CYP1A1 [PMID 14727915, 28478157, 31629065, 35395335]; CYP1A2 [PMID 14727915, 28478157, 31102647, 31629065]; CYP1B1 [PMID 28478157, 31629065]; CYP2A13 [PMID 28478157, 31629065]; CYP2A6 [PMID 28478157, 31629065]; CYP2B6 [PMID 28478157, 31629065]; CYP2C18 [PMID 28478157, 31629065]; CYP2C19 [PMID 14727915, 28478157, 31102647, 31629065]; CYP2C8 [PMID 15155557, 17286541, 28478157, 31629065]; CYP2D6 [PMID 14727915, 28478157, 31102647, 31629065]; CYP2E1 [PMID 10573527, 14727915, 28478157, 31629065]; CYP3A4 [PMID 14727915, 25451576, 27485346, 28478157, 31102647, 31629065]; CYP3A5 [PMID 14727915, 26302866, 28478157, 31629065]; CYP3A7 [PMID 28478157, 31629065]; EPO [PMID 14727915, 22013135]; GCLC [PMID 12504668, 14727915, 17724089, 18556457, 21728338, 21833590]; GCLM [PMID 14727915, 17724089, 32715377]; GSK3B [PMID 14727915, 25246272]; GSTA1 [PMID 14727915, 16890185].
GSTA4 catalyses a step that follows the step catalysed by GSTM1 [PMID 14727915, 21925487, 25420021]; HMOX1 [PMID 14727915, 15602829]; IL1B [PMID 10802230, 14727915]; INS [PMID 14727915, 26739624]; KLF4 [PMID 14727915, 21833590]; MPO [PMID 14727915, 31288001]; MYC [PMID 12226097, 14727915]; NFE2L2 [PMID 11287661, 14727915, 19608619, 20124447, 22546375, 24211276 and 3 more]; NNMT [PMID 14727915, 31909875]; NQO1 [PMID 14727915, 19608619, 21034357]; PARK7 [PMID 14727915, 18331584]; PDGFRB [PMID 14727915, 29857117]; PON1 [PMID 14727915, 20079818]; PON3 [PMID 14727915, 20079818]; PTMA [PMID 14727915, 19442654]; RFK [PMID 14727915, 21308351]; SLC39A2 [PMID 14727915, 18385089]; SLCO1B1 [PMID 14727915, 16479312]; SNCA [PMID 14727915, 27026137, 27424009]; SOD2 [PMID 14727915, 15130278]; TGFB1 [PMID 11260395, 14727915, 14732287, 34769192]; TNF [PMID 9535218, 10802230, 14727915, 20626112, 27793764]; TP53 [PMID 12967322, 14727915]; TYR [PMID 14727915, 20685355].
GSTA4 controls consumption of 1-chloro-2,4-dinitrobenzene [PMID 8182750, 8203914, 8331657, 8431482, 9551553, 9839448 and 16 more]; 13-oxo-9,11-octadecadienoic acid [PMID 12031293]; 4-hydroxynon-2-enal [PMID 2619714, 7878679, 8142470, 8203886, 9461507, 10514034 and 8 more]; glutathione [PMID 14727915].
GSTA4 has its expression controlled by TGFB1 [PMID 30165855].
GSTA4 has its state changed by ABCB1 [PMID 25728017, 28903495]; ALAD [PMID 16341691, 19515364, 20510440, 28903495, 30025905, 30081045]; ALDH2 [PMID 15829614, 25263579, 28212632, 28903495]; APP [PMID 15829614, 17964426]; BACH1 [PMID 28903495, 36096218]; BGN [PMID 15829614, 35234341]; CP [PMID 12572680, 15829614]; GCLM [PMID 25728017, 28903495]; GSTT1 [PMID 25728017, 28903495]; HECTD4 [PMID 28212632, 28903495]; MT2A [PMID 22005883, 28903495]; MYL2 [PMID 28212632, 28903495]; OTUB1 [PMID 15829614, 35234341]; SLC11A2 [PMID 25483413, 28903495]; SLC4A7 [PMID 17687451, 28903495]; SLC7A11 [PMID 15829614, 35234341]; STIM1 [PMID 24953315, 28903495]; TRPC1 [PMID 24953315, 28903495]; VDR [PMID 19515364, 20692022, 23433214, 28903495].
GSTA4 is affected by (-)-epigallocatechin 3-gallate [PMID 22079256]; 17beta-estradiol [PMID 30165855]; 4,4'-sulfonyldiphenol [PMID 24793377]; 4-hydroxynon-2-enal; 4-phenylbutyric acid [PMID 14583596]; 5-aza-2'-deoxycytidine [PMID 23300844]; Acetylglucosamine [PMID 18047607]; Arsenic [PMID 32525701]; CGP 52608 [PMID 28238834]; Copper [PMID 20971185]; KT 5720 [PMID 26049102]; N(alpha)-methyl-L-tryptophan [PMID 31054353]; Resveratrol [PMID 12002526]; Silver [PMID 26551752]; arsenite(3-) [PMID 22959463, 23974009]; benzo[a]pyrene [PMID 14625279, 15034205, 19573549, 19770486, 21715664, 27901495 and 2 more]; bilirubin IXalpha [PMID 20196124]; bisphenol A [PMID 25181051, 30816183, 30903817, 32528016]; bucladesine [PMID 26049102]; butyric acid [PMID 30439556]; cadmium dichloride [PMID 26220685]; chenodeoxycholic acid [PMID 33819548]; chlorpyrifos [PMID 33011216]; chromium(6+) [PMID 30690063]; cisplatin [PMID 23300844, 27392435].
GSTA4 is affected by cobalt dichloride [PMID 19376846]; copper(II) sulfate [PMID 19549813]; curcumin [PMID 10514034]; cyclosporin A [PMID 19770486, 20106945, 25562108, 27989131]; deoxycholic acid [PMID 33819548]; diclofenac [PMID 27183920]; dicrotophos [PMID 28302478]; dimethylarsinic acid [PMID 17720352]; dinophysistoxin 1 [PMID 28939011]; doxorubicin [PMID 29803840]; ellagic acid [PMID 12002526]; ethanol [PMID 28986285]; glycochenodeoxycholic acid [PMID 33819548]; glycocholic acid [PMID 33819548]; glycodeoxycholic acid [PMID 33819548]; inulin [PMID 23225440]; lead(0) [PMID 28903495]; leflunomide [PMID 28988120]; menadione [PMID 20044591]; methylarsonous acid [PMID 22108045]; methylmercury chloride [PMID 28001369]; paracetamol [PMID 29067470, 33387578, 33819548]; perfluorononanoic acid [PMID 32588087]; phenobarbital [PMID 19084549, 19952500]; polycyclic arene [PMID 22579512].
GSTA4 is affected by potassium chromate [PMID 22079256, 22714537]; pyrrolizidine alkaloid [PMID 26100227]; quercetin [PMID 16455785, 21632981]; reactive oxygen species [PMID 25800948]; sarin [PMID 19522546]; senecionine [PMID 26100227]; silicon dioxide [PMID 25895662]; sunitinib [PMID 31533062]; tartrazine [PMID 33819548]; temozolomide [PMID 31758290]; tert-butyl hydroperoxide [PMID 15336504, 31627909]; urethane [PMID 28818685]; valproic acid [PMID 17292431, 23179753, 25979313].
GSTA4 is in a complex with GSTA1; RORA.